Organism: Rattus norvegicus
Source: miRTarBase
Content: experimentally tested microRNA to target interactions; genes are those of the organism named

Repressed targets with strong evidence (1):
- Pag1 (phosphoprotein membrane anchor with glycosphingolipid microdomains 1): ELISA, qRT-PCR, Western blot; PMID 26707060

microRNA: rno-miR-22-5p
